A compound

[Properties]
  Formula: C17H14O6
  Exact mass: 314.0790
  Mol weight: 314.29

[Classification]
  Lipids > PK  Polyketides > PK13 Aromatic polyketides > PK1304 Anthracenes and phenanthrenes
  Phytochemical compounds > Polyketides > Anthraquinones > Anthraquinone type

This compound is Ventinone A.
KEGG compound C10407
Also called: 1,4,5-Trihydroxy-7-methoxy-2,3-dimethylanthraquinone

[Cross-references]
  CAS: 73726-67-7
  PubChem: 12593
  KNApSAcK: C00002867
  NIKKAJI: J2.773.185F
